Proposed model of the pathway that controls germ cell proliferation during L1 diapause
Spindle assembly checkpoint gene mdf-1 regulates germ cell proliferation in response to nutrition signals in C. elegans. Sonoko Watanabe, et al. EMBO J. 2008 Apr 9;27(7):1085-1096. PMC2323251, F7

Proposed model of the pathway that controls germ cell proliferation during L1 diapause. MDF-1 causes the starvation-induced cell-cycle arrest of PGCs by inhibiting the activity of the APC/CCDC20. MDF-1 is a downstream target of AKT-1. Phosphorylation of MDF-1 by AKT-1 reduces MDF-1's ability to bind MDF-2. DAF-18 indirectly activates MDF-1 by negatively regulating the AGE-1–AKT-1 signalling pathway. MDF-1–FZY-1 may not be the sole downstream factor of this pathway; another as yet unknown AKT-1 target may also regulate germ cell proliferation.

Text mining of the figure suggests these Caenorhabditis elegans genes: age-1, daf-18, mdf-1, mdf-2
